Pathway figure: PPI network of DEGs enriched in key KEGG pathways
Paper: Transcriptomic Insights into Endophytic Fungus-Mediated Enhancement of Root Growth and Stress Resistance in Phoebe bournei. Zecheng Chen, et al. Biology (Basel). 2026 Feb;15(3). PMC12896463, F4
Automatic matches of the figure's words to Homo sapiens gene names (unchecked): CCR2, CCR1, EFS, RPS2

Caption: PPI network of DEGs enriched in key KEGG pathways. Nodes represent proteins; Edges represent interactions. Node size and color intensity reflect centrality: higher centrality yields larger and darker nodes
